glutathione(in) + ATP + H2O = glutathione(out) + ADP + phosphate + H(+)
Rhea reaction RHEA:29787

Left side:
- glutathione [glutathionate(1−)] (inside): CHEBI:57925; formula C10H16N3O6S, charge -1; SMILES [NH3+][C@@H](CCC(=O)N[C@@H](CS)C(=O)NCC(=O)[O-])C(=O)[O-]
- ATP [ATP(4−)]: CHEBI:30616; formula C10H12N5O13P3, charge -4; SMILES Nc1ncnc2c1ncn2[C@@H]1O[C@H](COP(=O)([O-])OP(=O)([O-])OP(=O)([O-])[O-])[C@@H](O)[C@H]1O
- H2O [water]: CHEBI:15377; formula H2O, charge 0; SMILES O
Right side:
- glutathione [glutathionate(1−)] (outside): CHEBI:57925; formula C10H16N3O6S, charge -1; SMILES [NH3+][C@@H](CCC(=O)N[C@@H](CS)C(=O)NCC(=O)[O-])C(=O)[O-]
- ADP [ADP(3−)]: CHEBI:456216; formula C10H12N5O10P2, charge -3; SMILES Nc1ncnc2c1ncn2[C@@H]1O[C@H](COP(=O)([O-])OP(=O)([O-])[O-])[C@@H](O)[C@H]1O
- phosphate [hydrogenphosphate]: CHEBI:43474; formula HO4P, charge -2; SMILES O=P([O-])([O-])O
- H(+) [hydron]: CHEBI:15378; formula H, charge 1; SMILES [H+]
Reaction SMILES (left to right): [NH3+][C@@H](CCC(=O)N[C@@H](CS)C(=O)NCC(=O)[O-])C(=O)[O-].NC1=NC=NC2=C1N=CN2[C@@H]1O[C@H](COP(=O)([O-])OP(=O)([O-])OP(=O)([O-])[O-])[C@@H](O)[C@H]1O.[H]O[H]>>[NH3+][C@@H](CCC(=O)N[C@@H](CS)C(=O)NCC(=O)[O-])C(=O)[O-].NC1=NC=NC2=C1N=CN2[C@@H]1O[C@H](COP(=O)([O-])OP(=O)([O-])[O-])[C@@H](O)[C@H]1O.O=P([O-])([O-])O.[H+]
Status: approved, transport across a membrane, chemically balanced.
Cross-references: EcoCyc RXN0-21; MetaCyc RXN0-21

Enzymes curated in Swiss-Prot (12 proteins, 9 organisms):
- Escherichia coli (strain K12): cydC, Glutathione/L-cysteine transport system ATP-binding/permease protein CydC (P23886; physiological direction left-to-right; experimental; PMID:16040611); cydD, Glutathione/L-cysteine transport system ATP-binding/permease protein CydD (P29018; physiological direction left-to-right; experimental; PMID:16040611)
- Homo sapiens (Human): ABCC1, ATP-binding cassette sub-family C member 1 (P33527; physiological direction left-to-right; experimental; PMID:16230346)
- Mus musculus (Mouse): Abcc1, ATP-binding cassette sub-family C member 1 (O35379; physiological direction left-to-right; experimental; PMID:16539673)
- Bacillus subtilis (strain 168): cydC, Glutathione/L-cysteine transport system ATP-binding/permease protein CydC (P94366; physiological direction left-to-right; by similarity); cydD, Glutathione/L-cysteine transport system ATP-binding/permease protein CydD (P94367; physiological direction left-to-right; by similarity)
- Bos taurus (Bovine): ABCC1, ATP-binding cassette sub-family C member 1 (Q8HXQ5; physiological direction left-to-right; by similarity)
- Canis lupus familiaris (Dog) (Canis familiaris): ABCC1, ATP-binding cassette sub-family C member 1 (Q6UR05; physiological direction left-to-right; by similarity)
- Haemophilus influenzae (strain ATCC 51907 / DSM 11121 / KW20 / Rd): cydC, Glutathione/L-cysteine transport system ATP-binding/permease protein CydC (P45081; physiological direction left-to-right; by similarity); cydD, Glutathione/L-cysteine transport system ATP-binding/permease protein CydD (P45082; physiological direction left-to-right; by similarity)
- Macaca fascicularis (Crab-eating macaque) (Cynomolgus monkey): ABCC1, ATP-binding cassette sub-family C member 1 (Q864R9; physiological direction left-to-right; by similarity)
- Rattus norvegicus (Rat): Abcc1, ATP-binding cassette sub-family C member 1 (Q8CG09; physiological direction left-to-right; by similarity)

Literature: PMID:16040611
